Relations of Homo sapiens PEG3 in Comparative Toxicogenomics Database, through Pathway Commons
This database curates links between chemicals and genes. Its gene-to-gene pairs are inferred by rule, often only because both genes are linked to the same chemical, so the cited papers may not show a direct effect.

PEG3 is affected by 2,3,7,8-tetrachlorodibenzodioxine [PMID 23142538, 27913140, 33387578]; CGP 52608 [PMID 28238834]; FR900359 [PMID 37730182]; Resveratrol [PMID 23557933]; Zinc deficiency [PMID 16870260]; aflatoxin B1 [PMID 27153756]; benzo[a]pyrene [PMID 20106945, 21632981, 27901495]; benzo[a]pyrene diol epoxide I [PMID 26238291]; bisphenol A [PMID 30816183, 30903817, 32145629]; cadmium atom [PMID 36602393, 37325564]; caffeine [PMID 35688186]; cyclosporin A [PMID 19770486, 21632981]; dicrotophos [PMID 28302478]; doxorubicin [PMID 29803840]; formaldehyde [PMID 27664576]; hydroquinone [PMID 31256213]; lead(0) [PMID 26115033, 28903495]; leflunomide [PMID 28988120]; nickel atom [PMID 24768652, 25583101]; perfluorooctanoic acid [PMID 26879310]; rifampicin [PMID 24552687]; tris(2-butoxyethyl) phosphate [PMID 29024780]; tunicamycin [PMID 22378314]; valproic acid [PMID 19101580, 29154799]; zinc dichloride [PMID 16870260].
PEG3 is in a complex with RORA.